Deoxyshikonin (cpd19403) in ModelSEED biochemistry

formula C16H16O4, charge 0, mass 272.0; SMILES CC(C)=CC=Cc1cc(O)c2c(O)ccc(O)c2c1O; InChIKey KKPOCTPNZPXINH-UHFFFAOYSA-N

KEGG C18133; MetaCyc CPD-9321

Formed in:
- 3''-Hydroxy-geranylhydroquinone => Deoxyshikonin (rxn15913)
Consumed in:
- Deoxyshikonin => Shikonin (rxn15914)
- H2O + Deoxyshikonin <=> 2 H+ + Alkannin (rxn25236)
- H2O + Deoxyshikonin + Acceptor <=> Alkannin + Donor-H2 (rxn40887)